Mtor (MGI:MGI:1928394)
Organism: Mus musculus
Type: Gene Ontology causal activity model

Annotated activities:
- Mtor acts causally upstream of or within positive regulation of ruffle assembly [PMID 15467718]
- Mtor acts causally upstream of or within heart valve morphogenesis [PMID 25139234]
- Mtor acts causally upstream of or within positive regulation of protein phosphorylation [PMID 25139234]
- Mtor acts causally upstream of or within positive regulation of oligodendrocyte differentiation (occurs in oligodendrocyte precursor cell) [PMID 25411504]
- Mtor acts causally upstream of or within regulation of protein phosphorylation [PMID 17556672]
- Mtor acts causally upstream of or within protein autophosphorylation [PMID 15467718]
- Mtor acts causally upstream of or within positive regulation of actin filament polymerization [PMID 15467718]
- Mtor acts causally upstream of or within multicellular organism growth [PMID 25139234]
- Mtor acts causally upstream of or within positive regulation of peptidyl-tyrosine phosphorylation [PMID 15467718]
- Mtor acts causally upstream of or within cell projection organization [PMID 16286931]
- Mtor acts causally upstream of or within protein phosphorylation [PMID 15467718]
- Mtor acts causally upstream of or within regulation of membrane permeability [PMID 25139234]
- Mtor acts causally upstream of or within post-embryonic development [PMID 25139234]
- Mtor acts causally upstream of or within positive regulation of lamellipodium assembly [PMID 15467718]
- Mtor acts causally upstream of or within protein phosphorylation (input Rps6kb1) [PMID 31915252]
- Mtor acts causally upstream of or within TORC1 signaling [PMID 31915252]
- Mtor acts causally upstream of or within TORC2 signaling [PMID 31915252]
- Mtor acts causally upstream of or within positive regulation of protein kinase activity [PMID 31915252]
- Mtor acts causally upstream of or within regulation of myelination [PMID 24101522]
- Mtor acts causally upstream of or within negative regulation of cell size [PMID 15185396]
- Mtor acts causally upstream of or within cardiac muscle contraction [PMID 25139234]
- Mtor acts causally upstream of or within heart morphogenesis [PMID 25139234]
- Mtor acts causally upstream of or within peptidyl-serine phosphorylation [PMID 18347059]
- Mtor acts causally upstream of or within peptidyl-threonine phosphorylation [PMID 11707573]
- Mtor acts causally upstream of or within regulation of protein kinase activity [PMID 15185396]
- Mtor acts causally upstream of or within cardiac muscle cell development [PMID 25139234]
- Mtor acts causally upstream of or within voluntary musculoskeletal movement [PMID 25139234]
- Mtor acts causally upstream of or within negative regulation of macroautophagy [PMID 16714284, PMID 23274896]
- Mtor acts causally upstream of or within regulation of GTPase activity [PMID 15467718]
- Mtor acts causally upstream of or within positive regulation of stress fiber assembly [PMID 15467718]
- Mtor acts causally upstream of or within energy reserve metabolic process [PMID 25139234]
- Mtor acts causally upstream of or within germ cell development [PMID 12140361]
- Mtor acts causally upstream of or within response to amino acid [PMID 15467718]
- Mtor acts causally upstream of or within regulation of phosphatidylinositol 3-kinase/protein kinase B signal transduction [PMID 25139234]
- Mtor acts causally upstream of or within response to insulin [PMID 15467718]
- Mtor acts causally upstream of or within negative regulation of calcineurin-NFAT signaling cascade [PMID 18347059]
- Mtor acts causally upstream of or within cardiac muscle tissue development [PMID 25139234]
- Mtor acts causally upstream of or within positive regulation of myotube differentiation [PMID 19704009]
- Mtor has protein binding; input Pml [PMID 16915281]
- Mtor has protein binding; input Mapkap1 [PMID 21413931]
- Mtor has protein serine/threonine kinase activity; input Nfatc4; occurs in fibroblast [PMID 18347059]
- Mtor has protein serine/threonine kinase activity; input Mtor [PMID 15185396]
- Mtor has protein serine/threonine kinase activity [PMID 11707573]
Other statements:
- Mtor (located in cytosol (part of fibroblast)) [PMID 18347059]
- Mtor (located in dendrite) [PMID 23836929]
- Mtor (located in nucleus (part of fibroblast)) [PMID 18347059]
- Mtor (located in nucleus) [PMID 18381428]
- Mtor (part of TORC1 complex) [PMID 15467718]
- Mtor (part of TORC2 complex) [PMID 15467718]